# 2-C-methyl-D-erythritol 2,4-cyclodiphosphate synthase (gene ISPF, UniProt A1AEU0, HMDBP12258); also called MECDP-synthase, MECPP-synthase, MECPS

Organism: Escherichia coli APEC O1
EC: 4.6.1.12
Specific function: Involved in the biosynthesis of isopentenyl diphosphate (IPP) and dimethylallyl diphosphate (DMAPP), two major building blocks of isoprenoid compounds. Catalyzes the conversion of 4-diphosphocytidyl-2-C-methyl-D-erythritol 2-phosphate (CDP-ME2P) to 2-C-methyl-D-erythritol 2,4-cyclodiphosphate (ME-CPP) with a corresponding release of cytidine 5-monophosphate (CMP).
Domains: YgbB (PF02542)

## Pathways
Biosynthesis of secondary metabolites (map01110); isopentenyl diphosphate biosynthesis via DXP pathway; Terpenoid backbone biosynthesis (map00900)

## Associated metabolites
2-C-Methyl-D-erythritol

## Gene Ontology
Biological process: terpenoid biosynthetic process; isopentenyl diphosphate biosynthetic process, methylerythritol 4-phosphate pathway
Molecular function: metal ion binding; 2-C-methyl-D-erythritol 2,4-cyclodiphosphate synthase activity

## References
PMID 17293413